MNXR148135: GDP-6-deoxy-D-talose:NADP+ 4-oxidoreductase

Reaction: GDP-4-dehydro-alpha-D-rhamnose (MNXM1104155) + H(+) (MNXM1) + NADPH (MNXM738702) = GDP-6-deoxy-alpha-D-talose (MNXM2232) + NADP(+) (MNXM5)
Mass and charge balanced.
EC numbers: 1.1.1.135 (GDP-6-deoxy-D-talose 4-dehydrogenase); 1.1.1.187 (GDP-4-dehydro-D-rhamnose reductase)

The same reaction in each source database:
- KEGG R03398 (GDP-6-deoxy-D-talose:NADP+ 4-oxidoreductase): GDP-6-deoxy-D-talose + NADP+ <=> GDP-4-dehydro-6-deoxy-D-mannose + NADPH + H+
- Rhea 10724: GDP-6-deoxy-alpha-D-talose + NADP(+) = GDP-4-dehydro-alpha-D-rhamnose + NADPH + H(+)
- ModelSEED rxn02439 (GDP-6-deoxy-D-talose:NADP+ 4-oxidoreductase; GDP-6-deoxy-D-talose 4-dehydrogenase; GDP-6-deoxy-D-talose:NAD(P)+ 4-oxidoreductase; R03398; guanosine diphospho-6-deoxy-D-talose dehydrogenase): NADP + GDP-6-deoxy-D-talose = NADPH + H+ + GDP-4-dehydro-D-rhamnose
